L-kynurenine degradation in Monosiga brevicollis (Choanoflagellate)

Class: Amino-acid degradation

Sub-pathway: L-alanine and anthranilate from L-kynurenine
Step 1 of 1: Kynureninase, gene kynu, UniProt A9V3C0, EC 3.7.1.3
  L-kynurenine + H2O = anthranilate + L-alanine + H(+) [RHEA:16813]
  3-hydroxy-L-kynurenine + H2O = 3-hydroxyanthranilate + L-alanine + H(+) [RHEA:25143]
  Cofactors: pyridoxal 5'-phosphate
  Location: Cytoplasm
  Function: Catalyzes the cleavage of L-kynurenine (L-Kyn) and L-3-hydroxykynurenine (L-3OHKyn) into anthranilic acid (AA) and 3-hydroxyanthranilic acid (3-OHAA), respectively.
  Evidence for the pathway: by sequence model
